One subsystem of Sco-GEM, a genome-scale metabolic model of Streptomyces coelicolor A3(2): 1 reaction and 2 genes.
The model file names no subsystems; reactions are grouped by the subsystem or pathway that their identifiers have in BiGG, VMH, KEGG or MetaCyc, so a group may be only a fragment of its pathway.

reaction | equation | compartment | EC | gene rule | PMID
succinate/fumarate antiporter | Fumarate [extracellular] + Succinate [cytoplasm] <=> Fumarate [cytoplasm] + Succinate [extracellular] | several | - | G_SCO0625 [SCO0625] and SC6A11.12 [SCO5436] | -

Subsystem: FUM transport